Curated chemical-gene interactions, Comparative Toxicogenomics Database
Organism: Homo sapiens

Effects on cell and tissue processes:
- the compound results in decreased angiogenesis, in Blood Vessels (PMID 15072742)
- the compound affects B cell activation involved in immune response, in B-Lymphocytes (PMID 8713301)
- the compound results in decreased inflammatory response, in Skin (PMID 11868533)
- the compound affects regulation of lymphocyte activation, in Lymphocytes (PMID 12773261)
- the compound affects T cell activation involved in immune response, in T-Lymphocytes (PMID 8713301)

Compound: naphthalan (MeSH C043836)
